Until recently, the exact mechanism of 5-aza induced cardiomyogenesis was largely unknown and attributed to demethylation, and subsequent activation, of an unknown cardiac-related gene
Human Cardiomyogenesis and the Need for Systems Biology Analysis. DA Young, et al. Wiley Interdiscip Rev Syst Biol Med. ;3(6):666-680. PMC3282989, F3

Until recently, the exact mechanism of 5-aza induced cardiomyogenesis was largely unknown and attributed to demethylation, and subsequent activation, of an unknown cardiac-related gene. However, a study by Cho et al in 2009 revealed that the upregulation in cardiomyocyte specific genes following 5-aza delivery resulted from the induced demethylation of CpG islands in the promoter of the glycogen synthase kinase (GSK)-3 gene, a major player in the Wnt signaling pathway []. Methylation of CpG sequences in a gene promoter has been postulated to play a role in silencing that gene. This study saw a time dependent increase in both GSK-3 isoforms, GSK-3α and GSK-3β , in response to 5-aza treatment. Genetically modified overexpression of GSK-3β resulted in a similar upregulation of cardiomyocyte specific genes in the absence of 5-aza. Furthermore, GSK-3β is known for phosphorylation of β-catenin, which leads to its eventual ubiquitinylated proteolytic degradation. This downregulation of β-catenin, either by 5-aza induced upregulation of GSK-3β or specific knockdown using silencing RNA, results in the apparent cardiomyogenesis of MSCs (). Conversely, this study also saw chondrogenesis of the MSCs in response to β-catenin upregulation. These results suggest that the differentiation of MSCs could be induced by controlling elements of the Wnt signaling pathway further downstream from where 5-aza acts. However, the Wnt pathway has extensive applications within the body and the specific transcription factors bound to β-catenin as it localizes to the nucleus to inhibit cardiomyogenic gene expression remain unknown. Thus, further studies are still required to fully define and control the chemically-defined cardiomyogenic pathway.
